# TRPM3
Class: voltage-gated ion channel
Family: Transient Receptor Potential channels (TRP)
Genes: human TRPM3; mouse Trpm3; rat Trpm3

Ligands:
Endogenous: NN-dimethyl-D-erythrosphingosine (activator, agonist; human; PMID 15550678)
Endogenous: dihydrosphingosine (activator, agonist; pEC50 4.7; human; PMID 15550678)
Endogenous: epipregnanolone sulphate (activator, non-selective; human; PMID 20735426)
Endogenous: pregnenolone sulphate (activator, non-selective; pEC50 4.9; human; PMID 18978782)
Endogenous: sphingosine (activator, agonist; pEC50 4.9; human; PMID 15550678)
Endogenous: Mg2+ (channel blocker, antagonist; pIC50 2.0; mouse; PMID 15824111)
Endogenous: Na+ (channel blocker, non-selective; human; TRPM3α2 only)
Approved drug: clotrimazole (activator, agonist; pEC50 5.5; mouse; PMID 32780479)
Approved drug: nifedipine (activator, non-selective; human)
Approved drug: diclofenac (channel blocker; pIC50 5.2; human; PMID 27433342)
Approved drug: halothane (channel blocker, antagonist; pIC50 3.3; human; PMID 31987857)
Approved drug: maprotiline (channel blocker; pIC50 5.8; human; PMID 28106668)
Approved drug: mefenamic acid (channel blocker, non-selective; human; PMID 21198543)
Approved drug: pioglitazone (channel blocker, non-selective; human; independent of PPAR-γ; PMID 21406603)
Approved drug: primidone (channel blocker; pIC50 6.2; human; PMID 28106668)
Approved drug: rosiglitazone (channel blocker, non-selective; human; PMID 21406603)
Approved drug: troglitazone (channel blocker, non-selective; human)
CIM0216 (activator, activation; pEC50 6.1; human; PMID 28720517, 25733887)
CIM0216 (activator, agonist; pEC50 6.1; mouse; PMID 32780479)
pentafluoro-trityl clotrimazole analogue 29a (activator, agonist; human; PMID 36762958)
(S)-liquiritigenin (channel blocker; pIC50 5.2; human; PMID 24006495)
Gd3+ (channel blocker, antagonist, non-selective; pIC50 4.0; human; PMID 12672827, 12672799)
La3+ (channel blocker, antagonist, non-selective; pIC50 4.0; human; PMID 12672827, 12672799)
chloroform (channel blocker, antagonist; pIC50 3.8; human; PMID 31987857)
isosakuranetin (channel blocker; pIC50 7.3; human; PMID 24006495)
naringenin (channel blocker; pIC50 5.2; human; PMID 23190005, 24006495)
ponometrep (channel blocker, antagonist; pIC50 6.0; mouse)
2-APB (gating inhibitor, antagonist, non-selective; pIC50 4.0; human; PMID 15806115)

Rank order of potency: heat (Q10 = 7.2 between 15 - 25°C), hypotonic cell swelling (Human)
Rank order of potency: heat (Q10 = 7.2 between 15 - 25°C), hypotonic cell swelling (Mouse)